Caption: Simplified representation of the DNA damage response (DDR) signaling pathways: synthetic lethality by PARP inhibitors in HRR-deficient cancer cells, whereas repair of double strand breaks occurs in normal, non cancerous cells according to the HRR pathway (reproduced from Cortesi et al. []). HRR, homologous recombination repair; PARP, poly(ADP-ribose) polymerase. Reproduced according to the licensing conditions of http://creativecommons.org/licenses/by/4.0/.
Paper: PARP Inhibition and Beyond in BRCA-Associated Breast Cancer in Women: A State-Of-The-Art Summary of Preclinical Research on Risk Reduction and Clinical Benefits. Ernest K.J. Pauwels, et al. Med Princ Pract. 2022 Sep;31(4):303-312. PMC9485988, F1
Pathway figure: PARP Inhibition and Beyond in BRCA-Associated Breast Cancer in Women: A State-Of-The-Art Summary of Preclinical Research on Risk Reduction and Clinical Benefits
